# HrcA regulon

Organism: Chlorobium phaeobacteroides BS1
Source: RegPrecise 3
Regulator type: Transcription factor
Regulation mode: repressor
Size: 2 genes in 1 operons
Method: comparative genomics reconstruction; positions are relative to the first gene's start codon

Regulated operons:
Operon groS-groL
  Site: TTAGCACTCGGTGTTGTAGAGTGCTAA at -107 (score 7.4)
  groS (Cphamn1_0782): Heat shock protein 60 family co-chaperone GroES
  groL (Cphamn1_0783): Heat shock protein 60 family chaperone GroEL

Biological process: Heat shock response
Effector: Heat shock
Regulator family: HrcA
Regulator locus tag: Cphamn1_0852
Regulog: HrcA - Chlorobiales
